JUNB: pathway-derived functional interactions
Reactome functional interaction network. Organism: Homo sapiens.

- JUNB acts on [expression control] BRCA1, CDKN1A, CTNNA1, DCN, DLK1, DPEP1, ECD, EDN1, ERBB3, ETV4, FOXA2, FOXF1, HLF, HOXD1, IGSF1, IL3, ITGB1BP1, IVL, KLF1, LGR5, NOP53, PDGFRB, PRMT1, PTGS1, RBPJ, SEMA3A, SFTPD, SGK1, SLC40A1, SMAD4, STAT5A, TESC, TIMP1.
- JUNB acts on and is acted on by [expression control] TCF12.
- JUNB acts on and is inhibited (-) by [activation, inhibition] TXLNG.
- JUNB is acted on by [expression control, same reaction] EGR1, SRF.
- JUNB is acted on by [expression control] EBF1, ELK4, ESR1, ETS2, GATA1, KAT2A, NFKB1, NR3C1, PAX5, POU2F2, RAD21, SIN3A, SMARCA4, SMARCB1, SMARCC1, STAT3, TAF1, TFAP2A, TFAP2C, ZBTB7A.
- JUNB is functionally linked, without direction, to [same complex, shared input] ATF2, EP300, FOS, FOSB, FOSL2, JUN, JUND, NFATC1, NFATC2, NFATC3, SP1.
- JUNB is functionally linked, without direction, to [same reaction] CREB1, EGR2, EGR3, ELF1, GATA3, MAF, MEF2D.
- JUNB is inhibited by (-) [inhibition, same complex, shared input] FOSL1.